Text mining of the figure suggests these Homo sapiens genes: DHCR7, CYP2R1, GC, CYP27B1, CYP24A1

Caption: Here we show the vitamin D pathway. Red indicates the gene products with which our single nucleotide polymorphisms (SNPs) have been associated. Note that all 4 SNPs lie in or near genes involved in vitamin D synthesis, transport, or metabolism. UVB = ultraviolet B. Adapted from Mokry et al.
Paper: Genetically decreased vitamin D and risk of Alzheimer disease. Lauren E. Mokry, et al. Neurology. 2016 Dec 13;87(24):2567-2574. PMC5207000, F2
Pathway figure: Genetically decreased vitamin D and risk of Alzheimer disease
